Gpr158: innate immunity interactions
Curated in InnateDB. Organism: Mus musculus.

- Gpr158 interacts with Tal1 (physical association; Gpr158 dna). chromatin immunoprecipitation assay, hematopoietic progenitor cell, hematopoietic cell line, PMID 19346495